S-(+)-3,6,8-trimethylallantoin (cpd32416) in ModelSEED biochemistry

formula C7H12N4O3, charge 0, mass 200.197; SMILES CNC(=O)N(C)[C@@H]1NC(=O)N(C)C1=O; InChIKey SUPBSHBVIKDGQN-BYPYZUCNSA-N

MetaCyc CPD-16699

Formed in:
- H+ + 3,6,8-trimethyl-2-oxo-4-hydroxy-4-carboxy-5-ureidoimidazoline => CO2 + S-(+)-3,6,8-trimethylallantoin (rxn42913)
Consumed in:
- H2O + S-(+)-3,6,8-trimethylallantoin <=> H+ + 1,6,8-trimethylallantoate (rxn41548)